EC 2.7.8.13: phospho-N-acetylmuramoyl-pentapeptide-transferase (BRENDA) (part 3 of 3)

Protein in Micrococcus flavus: studied in [Xu 2008]
Substrates and products in Micrococcus flavus: UDP-MurNAc-pentapeptide + undecaprenyl phosphate -> UMP + undecaprenol diphosphate N-acetylmuramyl pentapeptide (30 min, 35°C, pH 7.5) [Xu 2008]
Inhibitors (-) in Micrococcus flavus: 5'-O-(5-amino-5-deoxy-beta-D-ribofuranosyl)-3'-deoxy-3',3'-difluorouridine (low inhibition (29% at 11.4 mM), analogue of a liposidomycin (potent and selective inhibitor) assembled from lactol and gem-difluoromethylenated nucleoside with 1,2-trans-beta-furanoside linkage) [Xu 2008]
Purification in Micrococcus flavus: solubilization from membrane preparation through shaking for 30 min at 4°C at pH 7.5 and in presence of 1 mM MgCl2 and 2 mM beta-mercaptoethanol [Xu 2008]
Names used in Micrococcus flavus: MraY [Xu 2008]; phospho-MurNAc-pentapeptide translocase [Xu 2008]

Protein in Escherichia coli Y-10: studied in [Kimura 1989, Ikeda 1991]
Natural substrates and products in Escherichia coli Y-10: UDP-NAc-muramoyl-pentapeptide + acceptor <=> UMP + acceptor-phospho-NAc-muramoyl-pentapeptide [Kimura 1989]; UDP-NAc-muramoyl-pentapeptide + acceptor <=> UMP + acceptor-phospho-NAc-muramoyl-pentapeptide (first step in lipid cycle reactions in biosynthesis of bacterial cell wall peptidoglycans) [Ikeda 1991]
Substrates and products in Escherichia coli Y-10: UDP-N-acetylmuramoyl-pentapeptide + [2H]UMP <=> UMP + [2H]UDP-NAc-muramoyl-pentapeptide [Ikeda 1991]; UDP-NAc-muramoyl-pentapeptide + acceptor <=> UMP + acceptor-phospho-NAc-muramoyl-pentapeptide [Ikeda 1991]

Protein in Thermotoga maritima: recombinant [Bouhss 2004]
Natural substrates and products in Thermotoga maritima: UDP-Mur2Ac(oyl-L-Ala-D-gamma-Glu-L-Lys-D-Ala-D-Ala) + undecaprenyl phosphate <=> UMP + Mur2Ac(oyl-L-Ala-D-gamma-Glu-L-Lys-D-Ala-D-Ala)-diphosphoundecaprenol (catalyzes the first membrane step of bacterial cell wall peptidyglycan synthesis) [Bouhss 2004]
Substrates and products in Thermotoga maritima: UDP-Mur2Ac(oyl-L-Ala-D-gamma-Glu-L-Lys-D-Ala-D-Ala) + undecaprenyl phosphate <=> UMP + Mur2Ac(oyl-L-Ala-D-gamma-Glu-L-Lys-D-Ala-D-Ala)-diphosphoundecaprenol [Bouhss 2004]
Cloning in Thermotoga maritima: His-tagged enzyme, high expression with pET28b expression vector in Escherichia coli BL21(DE3) or C43(DE3), low expression with expression vector pTrc99A in Escherichia coli DH5alpha [Bouhss 2004]
Names used in Thermotoga maritima: MraY translocase [Bouhss 2004]

Protein in Enterocloster bolteae: mraY (R0BTE9) [Yamamoto 2020]
Inhibitors (-) in Enterocloster bolteae: 3'-O-(2R)-1-(methylamino-1-oxopropan-2-yl)-tunicamycin V (MurNAc analogue of tunicamycin. The inhibitor does not show toxicity against HepG2 cells up to 100 microM, and is a non-toxic selective MraY inhibitor) [Yamamoto 2020]; tunicamycin V [Yamamoto 2020]
Crystal structure in Enterocloster bolteae: molecular modeling of complex with inhibitor 3'-O-(2R)-1-(methylamino-1-oxopropan-2-yl)-tunicamycin V, the compound generates a steric clash between the N-methylpropanamide moiety introduced in the place of the GlcNAc moiety of 2 and loop E [Yamamoto 2020]
Names used in Enterocloster bolteae: MraY [Yamamoto 2020]

Protein in Priestia megaterium KM / ATCC 13632: studied in [Tanaka 1982]
Natural substrates and products in Priestia megaterium KM / ATCC 13632: UDP-NAc-muramoyl-pentapeptide + acceptor <=> UMP + acceptor-phospho-NAc-muramoyl-pentapeptide [Tanaka 1982]
Substrates and products in Priestia megaterium KM / ATCC 13632: UDP-N-acetylmuramoyl-pentapeptide + [2H]UMP <=> UMP + [2H]UDP-NAc-muramoyl-pentapeptide [Tanaka 1982]

Protein in Aquifex aeolicus: mraY (O66465) [Malek Zadeh 2020]
Inhibitors (-) in Aquifex aeolicus: muraymycin D2 [Malek Zadeh 2020]
Crystal structure in Aquifex aeolicus: in the complex with inhibitor muraymycin D2, multiple hydrogen bonds are present in the active site with strength ranging from van der Waals to covalent limits. Lys70, Asp193, Gly194, Asp196, Gly264, Ala321, Gln305, and His325 are key active-site residues interacting with muraymycin D2. Conventional and unconventional hydrogen bonds in addition with charge-dipole and dipole-dipole interactions contribute significantly to stabilize the muraymycin D2 binding [Malek Zadeh 2020]

Protein in Escherichia coli LMC500: studied in [Mohammadi 2007]
Substrates and products in Escherichia coli LMC500: UDP-NAc-muramoyl-pentapeptide + undecaprenyl phosphate -> UMP + undecaprenyl-phospho-NAc-muramoyl-pentapeptide [Mohammadi 2007]

Protein in Enterocloster bolteae 90A9 / Staphylococcus aureus ATCC 25923: mraY (R0BTE9) [Yamamoto 2020]

References:
[Tanaka 1982] Tanaka, H.; Oiwa, R.; Matsukura, S.; Inokoshi, J.; Omura, S. Studies on bacterial cell wall inhibitors. X. Properties of phosph-N-acetylmuramoyl-pentapeptide-transferase in peptidoglycan synthesis of Bacillus megaterium and its inhibition by amphomycin (1982), J. Antibiot., 35, 1216-1221.
[Kimura 1989] Kimura, K.; Miyata, N.; Kawanishi, G.; Kamio, Y.; Izaki, K.; Isono, K. Liposidomycin C inhibits phospho-N-acetylmuramyl-pentapeptide transferase in peptidoglycan synthesis of Escherichia coli Y-10 (1989), Agric. Biol. Chem., 53, 1811-1815.
[Ikeda 1991] Ikeda, M.; Wachi, M.; Jung, H.K.; Ishino, F.; Matsuhashi, M. The Escherichia coli mraY gene encoding UDP-N-acetylmuramoyl-pentapeptide: undecaprenyl-phosphate phospho-N-acetylmuramoyl-pentapeptide transferase (1991), J. Bacteriol., 173, 1021-1026.
[Bouhss 2004] Bouhss, A.; Crouvoisier, M.; Blanot, D.; Mengin-Lecreulx, D. Purification and characterization of the bacterial MraY translocase catalyzing the first membrane step of peptidoglycan biosynthesis (2004), J. Biol. Chem., 279, 29974-29980.
[Mohammadi 2007] Mohammadi, T.; Karczmarek, A.; Crouvoisier, M.; Bouhss, A.; Mengin-Lecreulx, D.; den Blaauwen, T. The essential peptidoglycan glycosyltransferase MurG forms a complex with proteins involved in lateral envelope growth as well as with proteins involved in cell division in Escherichia coli (2007), Mol. Microbiol., 65, 1106-1121.
[Xu 2008] Xu, X.H.; Trunkfield, A.E.; Bugg, T.D.; Qing, F.L. Synthesis of gem-difluorinated nucleoside analogues of the liposidomycins and evaluation as MraY inhibitors (2008), Org. Biomol. Chem., 6, 157-161.
[Malek Zadeh 2020] Malek Zadeh, S.; Astani, E.K.; Wang, Z.C.; Adhikari, K.; Rattinam, R.; Li, T.L. Theoretical study of intermolecular interactions between critical residues of membrane protein MraYAA and promising antibiotic muraymycin D2 (2020), ACS Omega, 5, 22739-22749 .
[Yamamoto 2020] Yamamoto, K.; Sato, T.; Hikiji, Y.; Katsuyama, A.; Matsumaru, T.; Yakushiji, F.; Yokota, S.; Ichikawa, S. Synthesis and biological evaluation of a MraY selective analogue of tunicamycins (2020), Nucleosides Nucleotides Nucleic Acids, 39, 349-364 .